Differentially expressed genes (DEGs) in the terpenoid biosynthesis pathway in linalool-type and borneol-type camphor trees
Integration of transcriptomics and metabolomics provides insights into secondary cell wall deposition and terpenoid biosynthesis during stem development in Camphora officinarum. Jiexi Hou, et al. BMC Genomics. 2026;27(NA). PMC12772037, F7

Differentially expressed genes (DEGs) in the terpenoid biosynthesis pathway in linalool-type and borneol-type camphor trees. The transcriptional cascade of terpenoid backbone biosynthesis, including the MVA and MEP pathways, is depicted with enzymatic products as nodes according to the ‘terpenoid backbone biosynthesis’ pathway (ko00900) from the KEGG Pathway Database (https://www.kegg.jp/kegg/pathway.html). Functional enzymes displayed as gene symbols are highlighted in azure and enzyme expression patterns are represented by logFPKM values. The left four and right four columns represent S1-S4 developmental stages of linalool-type and borneol-type camphor trees, respectively. The full name of each enzyme is listed as following: ACAT, acetyl-CoA C-acetyltransferase; HMGCS, hydroxymethylglutaryl-CoA synthase; HMGCR, hydroxymethylglutaryl-CoA reductase; MVK, mevalonate kinase; MVD, diphosphomevalonate decarboxylase; IPK, isopentenyl phosphate kinase; DXS, 1-deoxy-D-xylulose-5-phosphate synthase; DXR, 1-deoxy-d-xylulose-5-phosphate reductoisomerase; ispE: 4-diphosphocytidyl-2-C-methyl-D-erythritol kinase; gcpE, (E)−4-hydroxy-3-methylbut-2-enyl-diphosphate synthase; ispH, 4-hydroxy-3-methylbut-2-en-1-yl diphosphate reductase; IDI, isopentenyl-diphosphate delta-isomerase; GPPS, geranyl diphosphate synthase; FPPS, farnesyl diphosphate synthase; GGPPS, geranylgeranyl diphosphate synthase; LIS, S-(+)-linalool synthase; BPPS, (+)-borneol diphosphate synthase; KS, ent-kaurene synthase; KO, ent-kaurene oxidase; KAO, ent-kaurenoic acid oxidase; CYP71A9, Cytochrome P450 71A9; SQLE, squalene monooxygenase; GA2ox, gibberellin 2beta-dioxygenase; GA3ox, gibberellin 3beta-dioxygenase; GA20ox, gibberellin 20 oxidase; MAS, momilactone-A synthase; G8H, geraniol 8-hydroxylase

Candidate Homo sapiens genes, from OCR of the figure and alias matching: HMGCR, MVK, MVD, SQLE
